sedoheptulose 7-phosphate(2-) (Homo sapiens): relations recorded in Recon X
The pairs below are inferred automatically from reactions and complexes. Any citations are for those, not for the pair itself.

sedoheptulose 7-phosphate(2-) is produced from D-erythrose 4-phosphate(2-); D-fructose 6-phosphate(2-); D-xylulose 5-phosphate(2-); UDP(3-) [PMID 11945275]; alpha-D-ribofuranose 5-phosphate; sedoheptulose 1,7-bisphosphate(4-) [PMID 4084320, 4272358, 11945275].
sedoheptulose 7-phosphate(2-) is used to produce D-erythrose 4-phosphate(2-); D-fructose 6-phosphate(2-); D-xylulose 5-phosphate(2-); UDP(3-) [PMID 11945275]; alpha-D-ribofuranose 5-phosphate; sedoheptulose 1,7-bisphosphate(4-) [PMID 4084320, 4272358, 11945275].
sedoheptulose 7-phosphate(2-) reacts with UTP(4-) [PMID 11945275]; glyceraldehyde 3-phosphate(2-).